Olfr1200 (MGI:MGI:3031034)
Organism: Mus musculus
Type: Gene Ontology causal activity model

Annotated activities:
- Or4a67 acts causally upstream of or within sensory perception of smell [PMID 14611657]
- Or4a67 acts causally upstream of or within G protein-coupled receptor signaling pathway [PMID 14611657]
- Or4a67 has olfactory receptor activity [PMID 14611657]
Other statements:
- Or4a67 (located in membrane) [PMID 14611657]